MNXR199364: reaction in the MetaNetX namespace

Reaction: diphosphate + an N-acetyl-6-diazo-5-oxo-L-norleucyl-[6-diazo-5-oxo-L-norleucine-carrier protein] + AMP = a holo-[6-diazo-5-oxo-L-norleucine-carrier protein] + ATP + N(alpha)-acetyl-6-diazo-5-oxo-L-norleucine
Mass and charge balanced.
Compounds:
- diphosphate (MNXM11; chebi:33019), HO7P2, charge -3, SMILES [H]OP(=O)([O-])OP(=O)([O-])[O-]
- an N-acetyl-6-diazo-5-oxo-L-norleucyl-[6-diazo-5-oxo-L-norleucine-carrier protein] (MNXM1563004; metacycM:N-Ac-DON-DON-Carrier-Proteins), C22H34N6O11PS*2, charge -1, SMILES [*]N[C@@H](COP(=O)([O-])OCC(C)(C)[C@@H](O)C(=O)NCCC(=O)NCCSC(=O)[C@H](CCC(=O)C=[N+]=[N-])NC(C)=O)C([*])=O
- AMP (MNXM728294; chebi:456215), C10H12N5O7P, charge -2, SMILES NC1=NC=NC2=C1N=CN2[C@@H]1O[C@H](COP(=O)([O-])[O-])[C@@H](O)[C@H]1O
- a holo-[6-diazo-5-oxo-L-norleucine-carrier protein] (MNXM1563183; metacycM:holo-DON-Carrier-Proteins), C14H25N3O8PS*2, charge -1, SMILES [*]N[C@@H](COP(=O)([O-])OCC(C)(C)[C@@H](O)C(=O)NCCC(=O)NCCS)C([*])=O
- ATP (MNXM3; chebi:30616), C10H12N5O13P3, charge -4, SMILES NC1=NC=NC2=C1N=CN2[C@@H]1O[C@H](COP(=O)([O-])OP(=O)([O-])OP(=O)([O-])[O-])[C@@H](O)[C@H]1O
- N(alpha)-acetyl-6-diazo-5-oxo-L-norleucine (MNXM51670; chebi:183232), C8H10N3O4, charge -1, SMILES CC(=O)N[C@@H](CCC(=O)C=[N+]=[N-])C(=O)[O-]
EC numbers: 6.2.1

The same reaction in each source database:
- MetaCyc RXN-22520: ATP + N-acetyl-6-diazo-5-oxo-L-norleucine + a holo-[6-diazo-5-oxo-L-norleucine-carrier protein] => an N-acetyl-6-diazo-5-oxo-L-norleucyl-[6-diazo-5-oxo-L-norleucine-carrier protein] + AMP + diphosphate
